Reaction: NADH (MNXM10) + 1,3-dichlorobenzene (MNXM13841) + H(+) (MNXM1) + O2 (MNXM735438) = NAD(+) (MNXM8) + (1R,2S)-3,5-dichlorocyclohexa-3,5-diene-1,2-diol (MNXM9540)
Mass and charge balanced.
Compounds:
- NADH (MNXM10; chebi:57945), C21H27N7O14P2, charge -2, SMILES NC(=O)C1=CN([C@@H]2O[C@H](COP(=O)([O-])OP(=O)([O-])OC[C@H]3O[C@@H](N4C=NC5=C4N=CN=C5N)[C@H](O)[C@@H]3O)[C@@H](O)[C@H]2O)C=CC1
- 1,3-dichlorobenzene (MNXM13841; chebi:36693), C6H4Cl2, charge 0, SMILES ClC1=CC=CC(Cl)=C1
- H(+) (MNXM1; mnx:PROTON), H, charge 1, SMILES [H+]
- O2 (MNXM735438; chebi:15379), O2, charge 0, SMILES O=O
- NAD(+) (MNXM8; chebi:57540), C21H26N7O14P2, charge -1, SMILES NC(=O)C1=CC=C[N+]([C@@H]2O[C@H](COP(=O)([O-])OP(=O)([O-])OC[C@H]3O[C@@H](N4C=NC5=C4N=CN=C5N)[C@H](O)[C@@H]3O)[C@@H](O)[C@H]2O)=C1
- (1R,2S)-3,5-dichlorocyclohexa-3,5-diene-1,2-diol (MNXM9540; metacycM:CPD-10604), C6H6Cl2O2, charge 0, SMILES O[C@@H]1C=C(Cl)C=C(Cl)[C@@H]1O

The same reaction in each source database:
- MetaCyc: 1,3-dichlorobenzene + dioxygen + NADH + H+ => (1R,2S)-3,5-dichlorocyclohexa-3,5-diene-1,2-diol + NAD+
- ModelSEED: NADH + O2 + H+ + 1,3-Dichlorobenzene = NAD + 1,3-dichlorobenzene dihydrodiol

Names: RXN-9853.c; chlorobenzene dioxygenase
EC numbers: 1.14.12.26 (chlorobenzene dioxygenase)
Source identifiers: MetaCyc RXN-9853, ModelSEED rxn25893
MetaNetX MNXR123032
